inositol-phosphate phosphatase (EC 3.1.3.25): catalytic mechanism

Mammalian brain inositol monophosphatase (IMPase) provides inositol for the biosynthesis of the key secondary messenger precursor, phosphatidylinositol 4,5-bisphosphate. Phosphatidylinositol 4,5-bisphosphate is hydrolysed by phosphatidylinositidase C in response to receptor occupation to give diacylglycerol (DAG) and inositol 1,4,5-trisphosphate (Ins 1,4,5-P3), both of which mediate signal transduction through specific interactions with their own targets. DAG activates protein kinase C which modulates the activity of many enzymes through phosphorylation, while Ins 1,4,5-P3 causes the release of calcium ions from an intracellular store. Brain cells vary in their ability to take up inositol and a series of phosphatases exist to sequentially hydrolyse Ins 1,4,5-P3 and other inositol polyphosphates via the bisphosphates to give inositol 1- and 4-monophosphates, substrates for IMPase. The effect of blocking IMPase with inhibitor Li+ cations is depletion of free inositol in brain cells and, thus, several groups have suggested that IMPase might be the target for the lithium ions in manic depression therapy.
Reference protein: Inositol monophosphatase 1, IMPA1 (P29218) of Homo sapiens (Human)
Reaction: 1D-myo-inositol 4-phosphate(2-) (CHEBI:58469) + water (CHEBI:15377) => myo-inositol (CHEBI:17268) + hydrogenphosphate (CHEBI:43474)

Catalytic residues:
- Ile92 (Ile92 in PDB 1ima chain A, CATH 3.30.540.10), main-C: metal ligand
- Asp90 (Asp90 in PDB 1ima chain A, CATH 3.30.540.10): metal ligand
- Asp220 (Asp220 in PDB 1ima chain A, CATH 3.40.190.80): metal ligand
- Asp93 (Asp93 in PDB 1ima chain A, CATH 3.30.540.10): metal ligand
- Glu70 (Glu70 in PDB 1ima chain A, CATH 3.30.540.10): metal ligand, proton acceptor, proton donor
- Thr95 (Thr95 in PDB 1ima chain A, CATH 3.30.540.10): hydrogen bond acceptor

Mechanism proposal 1 (rating 3 of 3): Two Mg(II) ions bind to the enzyme. A water bound to Mg(II), aided by the phosphoryl group of the reactant forms an attacking nucleophilic hydroxide ion to cleave the phosphate-inositolate bond. Subsequent proton transfer steps occur to eliminate the products, myo-inositol and an inorganic phosphate enabling the active site to be ready for another round of catalysis. It has been observed Lithium is a powerful inhibitor of the enzyme due to binding to where one of the magnesium ions usually is found, preventing the phosphate group from leaving.
Step 1. The phosphoryl oxygen on the myo-inositol phosphate is protonated by a water molecule. This activates the water to then nucleophilically attack the phosphorous atom causing the phosphate bond to break. It is thought that proton transfer and the Sn2 reaction occur simultaneously.
Step 2. A phosphoryl hydroxide ion donates a proton to Glu70. The magnesium ion stabilises the oxyanion negative charge.
Step 3. Glu70 rotates and protonates the oxyanion intermediate via a water molecule to form the final product, myo-inositol. The water molecule maintains its coordination with a magnesium ion.
Chemical components: intermediate terminated, overall product formed, bimolecular nucleophilic substitution, native state of enzyme regenerated, proton relay, intermediate collapse, dephosphorylation, overall reactant used, intermediate formation, proton transfer
References: Structure and mechanism of inositol monophosphatase (PMID:7890024); ONIOM (DFT:MM) study of the catalytic mechanism of myo-inositol monophosphatase: essential role of water in enzyme catalysis in the two-metal mechanism. (PMID:23268704)
